Praziquantel
Rattus norvegicus, Comparative Toxicogenomics Database, MeSH D011223

Praziquantel results in increased expression of mRNA:
- Akr7a3, Aldh1a1, Anxa2, Btg2, Cdkn1a, Ces2, Mgmt, Tap1 (PMID 21813463)

Effects on cell and tissue processes:
- N-(3-aminopropyl)-2-(((3-methylphenyl) methyl)oxy)-N-(2-thienylmethyl)benzamide hydrochloride salt inhibits the reaction [Praziquantel results in increased positive regulation of cytosolic calcium ion concentration], in Ganglia, Spinal, Sensory Receptor Cells, Cells, Cultured (PMID 29054683)
- Praziquantel results in increased positive regulation of cytosolic calcium ion concentration, in Ganglia, Spinal, Sensory Receptor Cells, Cells, Cultured (PMID 29054683)
